MNXR121795: reaction in the MetaNetX namespace

Reaction: a reduced two electron carrier (MNXM36) + dipicolinate (MNXM5133) = Acceptor (MNXM8975) + 1,4-dihydrodipicolinate (MNXM9543)
Not balanced or not checked.
Compounds:
- a reduced two electron carrier (MNXM36; metacycM:Donor-H2), H4*, charge 0, SMILES [H][*]([H])([H])[H]
- dipicolinate (MNXM5133; chebi:36167), C7H3NO4, charge -2, SMILES O=C([O-])C1=CC=CC(C(=O)[O-])=N1
- Acceptor (MNXM8975; keggC:C00028)
- 1,4-dihydrodipicolinate (MNXM9543; metacycM:CPD-5062), C7H5NO4, charge -2, SMILES O=C([O-])C1=CCC=C(C(=O)[O-])N1

The same reaction in each source database:
- MetaCyc RXN-5321: 1,4-dihydrodipicolinate + an oxidized electron carrier = dipicolinate + a reduced two electron carrier
- ModelSEED rxn42089: Acceptor + 1,4-dihydrodipicolinate = Dipicolinate + Donor-H2
